m6A methylation plays a critical role in adaptive immunity
Emerging Perspectives of RNA N6-methyladenosine (m6A) Modification on Immunity and Autoimmune Diseases. Lipeng Tang, et al. Front Immunol. 2021;12:630358. PMC7973041, F6

m6A methylation plays a critical role in adaptive immunity. (A) m6A modification can promote the CD4+ T helper cells proliferation and differentiation by decaying SOCS mRNAs and consequently activating IL-7-STAT5 pathway. (B) m6A methylation plays an essential role in sustaining the suppressive functions of CD4+ T Regulator cells by decaying SOCS mRNAs and consequently activating IL-2-STAT5 pathway. (C) E3 ligase VHL promotes the early initiation of Tfh cells development via suppressing HIF-1α-GAPDH–mediated glycolysis, ultimately enhancing ICOS expression by reducing m6A-labed ICOS mRNA. (D) METTL14-mediated m6A modification facilitates IL-7-induced pro-B cell proliferation by decreasing a group of transcripts that negatively regulate cell cycle. SOCS, suppressor of cytokine signaling; JAK, Janus Kinase; STAT5, Signal transducer and activator of transcription 5; VHL, Von Hippel–Lindau; HIF-1α, hypoxia-inducible factor 1α; ICOS, inducible T cell costimulatory; Ub, Ubiquitination.

Automatic matches of the figure's words to Homo sapiens gene names (unchecked): CD4, JAK1, YTHDF1, YTHDF2, YTHDF3, METTL3, VHL, ICOS
